CBF1 regulon
Arabidopsis thaliana, PlantRegMap

Regulator gene: AT4G25490, C-repeat/DRE binding factor 1

Targets (1):
- KIN1 (AT5G15960), stress-responsive protein (KIN1) / stress-induced protein (KIN1): FunTFBS, literature, motif, motif_CE, motif_DGF (seed coat)
